plastoquinol:oxidized-plastocyanin oxidoreductase
KEGG reaction R03817

## Equation
Plastoquinol + 2 Oxidized plastocyanin + 2 H+ <=> Plastoquinone + 2 Reduced plastocyanin + 4 H+

## Compounds
- H+ (C00080, H)
- Plastoquinone (C02061, C8H8O2(C5H8)n)
- Reduced plastocyanin (C03025)
- Oxidized plastocyanin (C03162)
- Plastoquinol (C16693, C8H10O2(C5H8)n)

## Substrate-product pairs
- Plastoquinone / Plastoquinol (RC01002)

## Pathways
- Metabolic pathways (map01100)

## Modules
- Cytochrome b6f complex (M00162)

## Enzymes
- plastoquinol---plastocyanin reductase (EC 7.1.1.6)

## Orthologs
- cytochrome b6-f complex iron-sulfur subunit (petC, K02636): Arabidopsis PETC

## Cross-references
- RHEA: 22151
